EC 1.1.1.268: 2-(R)-hydroxypropyl-CoM dehydrogenase (BRENDA)
Synonyms: (R)-hydroxypropyl-coenzyme M dehydrogenase, (R)-hydroxypropylthioethanesulfonate dehydrogenase, 2-(2-(R)-hydroxypropylthio)ethanesulfonate dehydrogenase, 2-(R)-hydroxypropyl-coenzyme M dehydrogenase, R-HPCDH, xecD
MetaCyc pathways: propane degradation I; propane degradation II; propene degradation

Protein:
- Xanthobacter sp., Xanthobacter sp. Py2, Xanthobacter autotrophicus [Allen 1999, Clark 2002, Krum 2001, Clark 2004, Bakelar 2013]
- xecD1 (Q56840); Xanthobacter autotrophicus, Xanthobacter autotrophicus ATCC BAA-1158 [Sliwa 2010, Boyd 2010, Clark 2019]
- xecD1 (Q56840) (Py2); Xanthobacter autotrophicus [Krishnakumar 2006]

Reaction and mechanism:
- 2-(R)-hydroxypropyl-CoM + NAD+ = 2-oxopropyl-CoM + NADH + H+ (active site structure modeling and stereochemistry of reaction mechanism, overview); Xanthobacter autotrophicus [Clark 2019]

Natural substrates and products:
- (2R)-2-hydroxypropyl-CoM + NAD+ <=> 2-oxopropyl-CoM + NADH + H+; Xanthobacter autotrophicus, Xanthobacter autotrophicus ATCC BAA-1158 [Clark 2019]
- 2-(R)-hydroxypropyl-CoM + NAD+ -> 2-oxopropyl-CoM + NADH; Xanthobacter sp., Xanthobacter sp. Py2 [Allen 1999]
- 2-(R)-hydroxypropyl-CoM + NAD+ -> 2-oxopropyl-CoM + NADH (bacterial propylene metabolism); Xanthobacter sp., Xanthobacter sp. Py2 [Krum 2001]
- 2-(R)-hydroxypropyl-CoM + NAD+ -> 2-oxopropyl-CoM + NADH + H+; Xanthobacter autotrophicus [Bakelar 2013]
- 2-(R)-hydroxypropyl-CoM + NAD+ <=> 2-oxopropyl-CoM + NADH; Xanthobacter sp., Xanthobacter sp. Py2 [Clark 2002]

Substrates and products:
- R-HPCDH1 can bind either enantiomer of hydroxypropyl-CoM with the CoM moiety oriented properly in the sulfonate-binding pocket consisting of R152 and R196. A high-affinity ternary complex of S-HPC, NAD+ forms, but the misalignment of the hydrogen and hydroxyl groups on C2 relative to NAD+ and the tyrosine general base results in a 403-fold lower turnover rate for the S-enantiomer; Xanthobacter autotrophicus [Sliwa 2010]
- substrate specificity of the stereochemically different isozymes, R- and S-HPCDH (EC 1.1.1.269) are 41% identical to each other, overview. No activity with (S)-2-hexanol, (S)-2-heptanol, and (S)-2-octanol. Stereochemistry of products from reaction with wild-type and mutant enzymes with or without addition of additives, i.e. CH3CH2SO3- Na+, HSCH2CH2SO3- Na+, CH3CH2COO- Na+, CH3COO- Na+, CH3CH2NH3 +Cl-, CH3CH2OH, Na2SO4, and NaCl, overview; Xanthobacter autotrophicus, Xanthobacter autotrophicus ATCC BAA-1158 [Clark 2019]
- (2R)-2-butanol + NAD+ <=> 2-butanone + NADH + H+; Xanthobacter autotrophicus [Clark 2019]
- (2R)-2-heptanol + NAD+ <=> 2-heptanone + NADH + H+; Xanthobacter autotrophicus [Clark 2019]
- (2R)-2-hexanol + NAD+ <=> 2-hexanone + NADH + H+; Xanthobacter autotrophicus [Clark 2019]
- (2R)-2-hydroxypropyl-CoM + NAD+ <=> 2-oxopropyl-CoM + NADH + H+ (substrate binding structure, overview); Xanthobacter autotrophicus, Xanthobacter autotrophicus ATCC BAA-1158 [Clark 2019]
- (2R)-2-octanol + NAD+ <=> 2-octanone + NADH + H+; Xanthobacter autotrophicus [Clark 2019]
- (2R)-2-pentanol + NAD+ <=> 2-pentanone + NADH + H+; Xanthobacter autotrophicus [Clark 2019]
- (2S)-2-butanol + NAD+ <=> 2-butanone + NADH + H+ (very low activity); Xanthobacter autotrophicus [Clark 2019]
- (2S)-2-hydroxypropyl-CoM + NAD+ <=> 2-oxopropyl-CoM + NADH + H+ (competitive inhibitor to the R-enantiomer of substrate, very low activity); Xanthobacter autotrophicus, Xanthobacter autotrophicus ATCC BAA-1158 [Clark 2019]
- (2S)-2-pentanol + NAD+ <=> 2-pentanone + NADH + H+; Xanthobacter autotrophicus [Clark 2019]
- (R)-2-butanol + NAD+ <=> 2-butanone + NADH + H+; Xanthobacter autotrophicus [Sliwa 2010]
- (R)-2-butanol + NAD+ <=> 2-butanone + NADH + H+ (the enantiomeric selectivity of the reverse reaction is 39.6% for (S)-2-butanol without additive, 90.8% with 1 mM CH3CH2SO3-Na+ as additive, 87.8% with 1 mM HSCH2CH2SO3-Na+ as additive, 52.0% with 1 mM CH3CH2COO-Na+ as additive, 46.6% with 1 mM CH3COO-Na+ as additive, 44.8% with 1 mM CH3CH2NH3+Cl- as additive, 45.4% with 1 mM CH3CH2OH as additive, 45.8% with 1 mM Na2SO4 as additive and 40.4% with 1 mM NaCl as additive); Xanthobacter autotrophicus [Clark 2004]
- (R)-2-heptanol + NAD+ -> 2-heptanone + NADH + H+; Xanthobacter autotrophicus [Clark 2004]
- (R)-2-hexanol + NAD+ -> 2-hexanone + NADH + H+; Xanthobacter autotrophicus [Clark 2004]
- (R)-2-octanol + NAD+ -> 2-octanone + NADH + H+; Xanthobacter autotrophicus [Clark 2004]
- (R)-2-pentanol + NAD+ -> 2-pentanone + NADH + H+; Xanthobacter autotrophicus [Clark 2004]
- (S)-2-butanol + NAD+ -> 2-butanone + NADH + H+; Xanthobacter autotrophicus [Clark 2004]
- (S)-2-butanol + NAD+ <=> 2-butanone + NADH + H+; Xanthobacter autotrophicus [Sliwa 2010]
- (S)-2-pentanol + NAD+ -> 2-pentanone + NADH + H+; Xanthobacter autotrophicus [Clark 2004]
- 2-(2-hydroxyethylthio)ethanesulfonate + NAD+ -> 2-(2-oxoethylthio)ethanesulfonate + NADH; Xanthobacter sp., Xanthobacter sp. Py2 [Clark 2002]
- 2-(2-hydroxyethylthio)ethanesulfonate + NAD+ <=> 2-(formylmethylthio)ethanesulfonate + NADH + H+ (achiral mimic of both R-hydroxypropyl-CoM and S-hydroxypropyl-CoM, substrate for both the R- and S-HPCDH enzymes with identical Km values); Xanthobacter autotrophicus [Sliwa 2010]
- 2-(2-hydroxyethylthio)ethanesulfonate + NADH + H+ -> ? (very low activity); Xanthobacter autotrophicus [Clark 2019]
- 2-(R)-hydroxypropyl-CoM + NAD+ -> 2-oxopropyl-CoM + NADH + H+; Xanthobacter autotrophicus [Krishnakumar 2006, Boyd 2010]
- 2-(R)-hydroxypropyl-CoM + NAD+ <=> 2-oxopropyl-CoM + NADH + H+; Xanthobacter autotrophicus [Sliwa 2010]
- 2-(S)-hydroxypropyl-CoM + NAD+ <=> 2-oxopropyl-CoM + NADH + H+ (oxidation of S-hydroxypropyl-CoM with a kcat that is 402 times less than that for R-hydroxypropyl-CoM); Xanthobacter autotrophicus [Sliwa 2010]
- 2-[(R)-2-hydroxypropylthio]ethanesulfonate + NAD+ <=> 2-(2-ketopropylthio)ethanesulfonate + NADH + H+ (the enzyme is highly specific for the R-enantiomer); Xanthobacter autotrophicus [Clark 2004]
- 2-[(S)-2-hydroxypropylthio]ethanesulfonate + NAD+ <=> 2-(2-ketopropylthio)ethanesulfonate + NADH + H+ (the enzyme is highly specific for the R-enantiomer); Xanthobacter autotrophicus [Clark 2004]
- 2-butanone + NADH + H+ <=> (2R)-2-butanol + NAD+ (with no additives present, all forms of recombinant R-HPCDH prefer a re-face hydride addition to produce an enantiomeric excess (EE) of (S)-2-butanol, S- and R-2-butanol are comparably good substrates for the reverse reaction. The sulfonate of ethanesulfonate interacts with R152 and R196 in the CoM binding pocket alongside 2-butanone, in a way that discourages a si-face hydride addition to produce (R)-2-butanol); Xanthobacter autotrophicus [Clark 2019]
- 2-butanone + NADH + H+ <=> (2S)-2-butanol + NAD+ (with no additives present, all forms of recombinant R-HPCDH prefer a re-face hydride addition to produce an enantiomeric excess (EE) of (S)-2-butanol, S- and R-2-butanol are comparably good substrates for the reverse reaction. The sulfonate of ethanesulfonate interacts with R152 and R196 in the CoM binding pocket alongside 2-butanone, in a way that discourages a si-face hydride addition to produce (R)-2-butanol); Xanthobacter autotrophicus [Clark 2019]
- 2-butanone + NADH + H+ <=> (S)-2-butanol + (R)-2-butanol + NAD+ (product: without additions, 71.9% (S)-enantiomer + 28% (R)-enantiomer, in presence of 1 mM ethansulfonate 92.7% (S)-enantiomer + 7.3% (R)-enantiomer); Xanthobacter autotrophicus [Sliwa 2010]
- 2-oxopropyl-CoM + NADH + H+ <=> 2-(R)-hydroxypropyl-CoM + NAD+; Xanthobacter autotrophicus [Sliwa 2010]
- 2-propanol + NAD+ -> acetone + NADH + H+; Xanthobacter autotrophicus [Clark 2004]
- 2-propanol + NAD+ <=> 2-propanone + NADH + H+; Xanthobacter autotrophicus, Xanthobacter autotrophicus ATCC BAA-1158 [Clark 2019]

Cofactors:
- 2-mercaptoethanesulfonate; Xanthobacter sp. [Clark 2002, Krum 2001]
- 2-mercaptoethanesulfonate (i.e. coenzyme M: function in catabolic pathway of hydrocarbon oxidation); Xanthobacter sp. [Allen 1999]
- NAD+; Xanthobacter sp., Xanthobacter autotrophicus [Allen 1999, Clark 2002, Krum 2001, Krishnakumar 2006, Bakelar 2013, Clark 2019]
- NADH; Xanthobacter sp., Xanthobacter autotrophicus [Clark 2002, Clark 2019]

Activators (+):
- ethanesulfonate (1 mM, 5.6fold increase in ratio of turnover number to Km-value for 2-butanone as substrate); Xanthobacter autotrophicus [Clark 2004]
- ethanesulfonate (the addition of ethanesulfonate dramatically increases the enentiomeric excess of (S)-2-butanol produced by all forms of recombinant R-HPCDH except the R152A and R196A mutants. The effect of ethanesulfonate and other additives on (S)-butanol production is termed enantioselective modulation, and it is highly selective for sulfonate containing molecules. The interpretation is that the sulfonate of ethanesulfonate interacts with R152 and R196 in the CoM binding pocket alongside 2-butanone, in a way that discourages a si-face hydride addition to produce (R)-2-butanol); Xanthobacter autotrophicus [Clark 2019]
- methanesulfonate (1 mM, 5.6fold increase in ratio of turnover number to Km-value for 2-butanone as substrate); Xanthobacter autotrophicus [Clark 2004]
- propanesulfonate (1 mM, 1.7fold increase in ratio of turnover number to Km-value for 2-butanone as substrate); Xanthobacter autotrophicus [Clark 2004]

Inhibitors (-):
- (2S)-2-hydroxypropyl-CoM (competitive inhibition); Xanthobacter autotrophicus [Clark 2019]
- 2-(2-methyl-2-hydroxypropylthio)-ethanesulfonate (M-HPC, competitive inhibition); Xanthobacter autotrophicus [Clark 2019]
- 2-(2-methyl-2-hydroxypropylthio)ethanesulfonate; Xanthobacter sp. [Clark 2002]
- 2-(2-methyl-2-hydroxypropylthio)ethanesulfonate (competitive); Xanthobacter autotrophicus [Sliwa 2010]
- 2-(S)-hydroxypropyl-CoM; Xanthobacter sp. [Clark 2002]
- 2-bromoethanesulfonate (CoM-analogue, mixed type inhibitor. 32.7% residual activity at 5 mM, reversible inhibition); Xanthobacter autotrophicus [Boyd 2010]
- 2-oxopropyl-CoM (mixed-type inhibitor with respect to 2-(R)-hydroxypropyl-CoM); Xanthobacter sp. [Clark 2002]
- CoM (mixed inhibition); Xanthobacter autotrophicus [Clark 2019]
- ethanesulfonate; Xanthobacter sp. [Clark 2002]
- mercaptoethanesulfonate; Xanthobacter sp. [Clark 2002]
- methanesulfonate; Xanthobacter sp. [Clark 2002]
- NADH (mixed-type inhibitor with respect to 2-(R)-hydroxypropyl-CoM, competitive inhibition with respect to 2-oxopropyl-CoM); Xanthobacter sp. [Clark 2002]

Ki:
- 0.156 mM for (2S)-2-hydroxypropyl-CoM (pH and temperature not specified in the publication, versus (2R)-2-hydroxypropyl-CoM); Xanthobacter autotrophicus [Clark 2019]
- 0.156 mM for 2-(S)-hydroxypropyl-CoM (competitive inhibition with respect to 2-(R)-hydroxypropyl-CoM); Xanthobacter sp. [Clark 2002]
- 0.29 mM for 2-(2-methyl-2-hydroxypropylthio)ethanesulfonate (pH 7.5, 30°C); Xanthobacter autotrophicus [Sliwa 2010]
- 0.406 mM for 2-(2-methyl-2-hydroxypropylthio)-ethanesulfonate (pH and temperature not specified in the publication, versus (2R)-2-hydroxypropyl-CoM); Xanthobacter autotrophicus [Clark 2019]
- 0.406 mM for 2-(2-methyl-2-hydroxypropylthio)ethanesulfonate (competitive inhibition with respect to 2-(R)-hydroxypropyl-CoM); Xanthobacter sp. [Clark 2002]
- 1.2 mM for 2-bromoethanesulfonate (pH 7.4, 30°C); Xanthobacter autotrophicus [Boyd 2010]
- 147.8 mM for methanesulfonate (mixed-type inhibition with respect to 2-(R)-hydroxypropyl-CoM); Xanthobacter sp. [Clark 2002]
- 2.25 mM for CoM (pH and temperature not specified in the publication, competitive versus (2R)-2-hydroxypropyl-CoM); Xanthobacter autotrophicus [Clark 2019]
- 2.25 mM for mercaptoethanesulfonate (mixed-type inhibition with respect to 2-(R)-hydroxypropyl-CoM); Xanthobacter sp. [Clark 2002]
- 26.7 mM for ethanesulfonate (mixed-type inhibition with respect to 2-(R)-hydroxypropyl-CoM); Xanthobacter sp. [Clark 2002]
- 3.62 mM for CoM (pH and temperature not specified in the publication, uncompetitive); Xanthobacter autotrophicus [Clark 2019]

KM:
- steady-state kinetics, comparison of steady-state kinetics with wild-type an d mutant enzymes, overview; Xanthobacter autotrophicus [Clark 2019]
- 0.068 mM for 2-oxopropyl-CoM (pH 7.5, 30°C); Xanthobacter autotrophicus [Sliwa 2010]
- 0.092 mM for 2-(2-ketopropylthio)ethanesulfonate (pH 7.5, 30°C, wild-type enzyme); Xanthobacter autotrophicus [Clark 2004]
- 0.096 mM for 2-(R)-hydroxypropyl-CoM (pH 7.5, 30°C); Xanthobacter autotrophicus [Sliwa 2010]
- 0.1 mM for (2S)-2-hydroxypropyl-CoM (recombinant enzyme, pH and temperature not specified in the publication); Xanthobacter autotrophicus [Clark 2019]
- 0.1 mM for 2-[(S)-2-hydroxypropylthio]ethanesulfonate (pH 7.5, 30°C); Xanthobacter autotrophicus [Clark 2004]
- 0.102 mM for (2R)-2-hydroxypropyl-CoM (recombinant enzyme, pH and temperature not specified in the publication); Xanthobacter autotrophicus [Clark 2019]
- 0.102 mM for 2-[(R)-2-hydroxypropylthio]ethanesulfonate (pH 7.5, 30°C); Xanthobacter autotrophicus [Clark 2004]
- 0.124 mM for 2-(R)-hydroxypropyl-CoM (pH 7.4, 30°C); Xanthobacter autotrophicus [Boyd 2010]
- 0.22 mM for 2-(S)-hydroxypropyl-CoM (pH 7.5, 30°C); Xanthobacter autotrophicus [Sliwa 2010]
- 0.44 mM for 2-(2-ketopropylthio)ethanesulfonate (pH 7.5, 30°C, mutant enzyme R209A); Xanthobacter autotrophicus [Clark 2004]
- 0.75 mM for 2-(2-hydroxyethylthio)ethanesulfonate (recombinant enzyme, pH and temperature not specified in the publication); Xanthobacter autotrophicus [Clark 2019]
- 0.96 mM for 2-(2-hydroxyethylthio)ethanesulfonate (pH 7.5, 30°C); Xanthobacter autotrophicus [Sliwa 2010]
- 1.08 mM for (2R)-2-octanol (recombinant enzyme, pH and temperature not specified in the publication); Xanthobacter autotrophicus [Clark 2019]
- 1.08 mM for (R)-2-octanol (pH 7.5, 30°C); Xanthobacter autotrophicus [Clark 2004]
- 153 mM for (2S)-2-pentanol (recombinant enzyme, pH and temperature not specified in the publication); Xanthobacter autotrophicus [Clark 2019]
- 153 mM for (S)-2-pentanol (pH 7.5, 30°C); Xanthobacter autotrophicus [Clark 2004]
- 1726 mM for 2-propanol (pH 7.5, 30°C); Xanthobacter autotrophicus [Clark 2004]
- 1726 mM for 2-propanol (recombinant enzyme, pH and temperature not specified in the publication); Xanthobacter autotrophicus [Clark 2019]
- 2-3 mM for 2-butanone (pH 7.5, 30°C, mutant enzyme R196A); Xanthobacter autotrophicus [Clark 2004]
- 2.64 mM for (2R)-2-heptanol (recombinant enzyme, pH and temperature not specified in the publication); Xanthobacter autotrophicus [Clark 2019]
- 2.64 mM for (R)-2-heptanol (pH 7.5, 30°C); Xanthobacter autotrophicus [Clark 2004]
- 20 mM for (2R)-2-pentanol (recombinant enzyme, pH and temperature not specified in the publication); Xanthobacter autotrophicus [Clark 2019]
- 20 mM for (R)-2-pentanol (pH 7.5, 30°C); Xanthobacter autotrophicus [Clark 2004]
- 220 mM for (R)-2-butanol (pH 7.5, 30°C); Xanthobacter autotrophicus [Sliwa 2010]
- 315 mM for (2S)-2-butanol (recombinant enzyme, pH and temperature not specified in the publication); Xanthobacter autotrophicus [Clark 2019]
- 315 mM for (S)-2-butanol (pH 7.5, 30°C); Xanthobacter autotrophicus [Clark 2004]
- 326 mM for (2R)-2-butanol (recombinant enzyme, pH and temperature not specified in the publication); Xanthobacter autotrophicus [Clark 2019]
- 328 mM for (R)-2-butanol (pH 7.5, 30°C); Xanthobacter autotrophicus [Clark 2004]
- 350 mM for (S)-2-butanol (pH 7.5, 30°C); Xanthobacter autotrophicus [Sliwa 2010]
- 39 mM for 2-butanone (pH 7.5, 30°C, mutant enzyme R203A); Xanthobacter autotrophicus [Clark 2004]
- 4.6 mM for (2R)-2-hexanol (recombinant enzyme, pH and temperature not specified in the publication); Xanthobacter autotrophicus [Clark 2019]
- 4.6 mM for (R)-2-hexanol (pH 7.5, 30°C); Xanthobacter autotrophicus [Clark 2004]
- 41 mM for 2-butanone (pH 7.5, 30°C, mutant enzyme R152A); Xanthobacter autotrophicus [Clark 2004]
- 52 mM for 2-butanone (pH 7.5, 30°C, wild-type enzyme); Xanthobacter autotrophicus [Clark 2004]
- 84 mM for 2-butanone (pH 7.5, 30°C, mutant enzyme R209A); Xanthobacter autotrophicus [Clark 2004]

kcat:
- 0.012 s-1 for 2-butanone (pH 7.5, 30°C, mutant enzyme R203A); Xanthobacter autotrophicus [Clark 2004]
- 0.027 s-1 for 2-butanone (pH 7.5, 30°C, wild-type enzyme); Xanthobacter autotrophicus [Clark 2004]
- 0.028 s-1 for 2-butanone (pH 7.5, 30°C, mutant enzyme R152A); Xanthobacter autotrophicus [Clark 2004]
- 0.032 s-1 for 2-butanone (pH 7.5, 30°C, mutant enzyme R209A); Xanthobacter autotrophicus [Clark 2004]
- 0.033 s-1 for 2-butanone (pH 7.5, 30°C, mutant enzyme R196A); Xanthobacter autotrophicus [Clark 2004]
- 0.044 s-1 for (2S)-2-hydroxypropyl-CoM (recombinant enzyme, pH and temperature not specified in the publication); Xanthobacter autotrophicus [Clark 2019]
- 0.044 s-1 for 2-[(S)-2-hydroxypropylthio]ethanesulfonate (pH 7.5, 30°C); Xanthobacter autotrophicus [Clark 2004]
- 0.12 s-1 for 2-(S)-hydroxypropyl-CoM (pH 7.5, 30°C); Xanthobacter autotrophicus [Sliwa 2010]
- 0.29 s-1 for 2-(2-hydroxyethylthio)ethanesulfonate; Xanthobacter sp. [Clark 2002]
- 0.29 s-1 for 2-(2-hydroxyethylthio)ethanesulfonate (recombinant enzyme, pH and temperature not specified in the publication); Xanthobacter autotrophicus [Clark 2019]
- 0.55 s-1 for 2-(2-hydroxyethylthio)ethanesulfonate (pH 7.5, 30°C); Xanthobacter autotrophicus [Sliwa 2010]
- 0.98 s-1 for (2R)-2-butanol (recombinant enzyme, pH and temperature not specified in the publication); Xanthobacter autotrophicus [Clark 2019]
- 0.98 s-1 for (R)-2-butanol (pH 7.5, 30°C); Xanthobacter autotrophicus [Clark 2004]
- 1.1 s-1 for (2R)-2-pentanol (recombinant enzyme, pH and temperature not specified in the publication); Xanthobacter autotrophicus [Clark 2019]
- 1.1 s-1 for (R)-2-pentanol (pH 7.5, 30°C); Xanthobacter autotrophicus [Clark 2004]
- 1.4 s-1 for 2-(2-ketopropylthio)ethanesulfonate (pH 7.5, 30°C, mutant enzyme R152A); Xanthobacter autotrophicus [Clark 2004]
- 1.7 s-1 for (2R)-2-octanol (recombinant enzyme, pH and temperature not specified in the publication); Xanthobacter autotrophicus [Clark 2019]
- 1.7 s-1 for (R)-2-octanol (pH 7.5, 30°C); Xanthobacter autotrophicus [Clark 2004]
- 1.8 s-1 for (2R)-2-heptanol (recombinant enzyme, pH and temperature not specified in the publication); Xanthobacter autotrophicus [Clark 2019]
- 1.8 s-1 for (R)-2-heptanol (pH 7.5, 30°C); Xanthobacter autotrophicus [Clark 2004]
- 1.9 s-1 for (R)-2-butanol (pH 7.5, 30°C); Xanthobacter autotrophicus [Sliwa 2010]
- 15 s-1 for 2-(2-ketopropylthio)ethanesulfonate (pH 7.5, 30°C, mutant enzyme R209A); Xanthobacter autotrophicus [Clark 2004]
- 2.2 s-1 for (2S)-2-butanol (recombinant enzyme, pH and temperature not specified in the publication); Xanthobacter autotrophicus [Clark 2019]
- 2.2 s-1 for (S)-2-butanol (pH 7.5, 30°C); Xanthobacter autotrophicus [Clark 2004]
- 2.4 s-1 for 2-(2-ketopropylthio)ethanesulfonate (pH 7.5, 30°C, mutant enzyme R196A); Xanthobacter autotrophicus [Clark 2004]
- 2.7 s-1 for (2R)-2-hexanol (recombinant enzyme, pH and temperature not specified in the publication); Xanthobacter autotrophicus [Clark 2019]
- 2.7 s-1 for (R)-2-hexanol (pH 7.5, 30°C); Xanthobacter autotrophicus [Clark 2004]
- 2.9 s-1 for (2S)-2-pentanol (recombinant enzyme, pH and temperature not specified in the publication); Xanthobacter autotrophicus [Clark 2019]
- 2.9 s-1 for (S)-2-pentanol (pH 7.5, 30°C); Xanthobacter autotrophicus [Clark 2004]
- 2.9 s-1 for 2-propanol (pH 7.5, 30°C); Xanthobacter autotrophicus [Clark 2004]
- 2.9 s-1 for 2-propanol (recombinant enzyme, pH and temperature not specified in the publication); Xanthobacter autotrophicus [Clark 2019]
- 24.5 s-1 for 2-(2-ketopropylthio)ethanesulfonate (pH 7.5, 30°C, wild-type enzyme); Xanthobacter autotrophicus [Clark 2004]
- 24.5 s-1 for 2-oxopropyl-CoM; Xanthobacter sp. [Clark 2002]
- 25.8 s-1 for 2-(R)-hydroxypropyl-CoM; Xanthobacter sp. [Clark 2002]
- 26.8 s-1 for (2R)-2-hydroxypropyl-CoM (recombinant enzyme, pH and temperature not specified in the publication); Xanthobacter autotrophicus [Clark 2019]
- 26.8 s-1 for 2-[(R)-2-hydroxypropylthio]ethanesulfonate (pH 7.5, 30°C); Xanthobacter autotrophicus [Clark 2004]
- 27.9 s-1 for 2-(2-ketopropylthio)ethanesulfonate (pH 7.5, 30°C, mutant enzyme R203A); Xanthobacter autotrophicus [Clark 2004]
- 29 s-1 for 2-(R)-hydroxypropyl-CoM (pH 7.4, 30°C); Xanthobacter autotrophicus [Boyd 2010]
- 29 s-1 for 2-oxopropyl-CoM (pH 7.5, 30°C); Xanthobacter autotrophicus [Sliwa 2010]
- 49 s-1 for 2-(R)-hydroxypropyl-CoM (pH 7.5, 30°C); Xanthobacter autotrophicus [Sliwa 2010]
- 9.3 s-1 for (S)-2-butanol (pH 7.5, 30°C); Xanthobacter autotrophicus [Sliwa 2010]

kcat/KM:
- 0.0017 mM-1 s-1 for 2-propanol (recombinant enzyme, pH and temperature not specified in the publication); Xanthobacter autotrophicus [Clark 2019]
- 0.003 mM-1 s-1 for (2R)-2-butanol (recombinant enzyme, pH and temperature not specified in the publication); Xanthobacter autotrophicus [Clark 2019]
- 0.007 mM-1 s-1 for (2S)-2-butanol (recombinant enzyme, pH and temperature not specified in the publication); Xanthobacter autotrophicus [Clark 2019]
- 0.019 mM-1 s-1 for (2S)-2-pentanol (recombinant enzyme, pH and temperature not specified in the publication); Xanthobacter autotrophicus [Clark 2019]
- 0.055 mM-1 s-1 for (2R)-2-pentanol (recombinant enzyme, pH and temperature not specified in the publication); Xanthobacter autotrophicus [Clark 2019]
- 0.39 mM-1 s-1 for 2-(2-hydroxyethylthio)ethanesulfonate (recombinant enzyme, pH and temperature not specified in the publication); Xanthobacter autotrophicus [Clark 2019]
- 0.44 mM-1 s-1 for (2S)-2-hydroxypropyl-CoM (recombinant enzyme, pH and temperature not specified in the publication); Xanthobacter autotrophicus [Clark 2019]
- 0.53 mM-1 s-1 for 2-(S)-hydroxypropyl-CoM (pH 7.5, 30°C); Xanthobacter autotrophicus [Sliwa 2010]
- 0.59 mM-1 s-1 for (2R)-2-hexanol (recombinant enzyme, pH and temperature not specified in the publication); Xanthobacter autotrophicus [Clark 2019]
- 0.68 mM-1 s-1 for (2R)-2-heptanol (recombinant enzyme, pH and temperature not specified in the publication); Xanthobacter autotrophicus [Clark 2019]
- 1.57 mM-1 s-1 for (2R)-2-octanol (recombinant enzyme, pH and temperature not specified in the publication); Xanthobacter autotrophicus [Clark 2019]
- 26.4 mM-1 s-1 for (S)-2-butanol (pH 7.5, 30°C); Xanthobacter autotrophicus [Sliwa 2010]
- 262.75 mM-1 s-1 for (2R)-2-hydroxypropyl-CoM (recombinant enzyme, pH and temperature not specified in the publication); Xanthobacter autotrophicus [Clark 2019]
- 420 mM-1 s-1 for 2-oxopropyl-CoM (pH 7.5, 30°C); Xanthobacter autotrophicus [Sliwa 2010]
- 500 mM-1 s-1 for 2-(R)-hydroxypropyl-CoM (pH 7.5, 30°C); Xanthobacter autotrophicus [Sliwa 2010]
- 8.69 mM-1 s-1 for (R)-2-butanol (pH 7.5, 30°C); Xanthobacter autotrophicus [Sliwa 2010]

Function:
- structural basis for stereospecificity of R-HPCDH, comparison to S-HPCDH, EC 1.1.1.269, overview. Placement of catalytic residues within the active site of each enzyme is nearly identical, structural differences in the surrounding area provide each enzyme with a distinct substrate binding pocket; Xanthobacter autotrophicus [Bakelar 2013]
- structure-function relationship, active site structure modeling and stereochemistry of reaction mechanism, overview. The C-terminal domains of SDR enzymes are responsible for imparting substrate specificity. Two arginine residues, R152 and R196, play a key role in substrate binding and stereoselectivity of enzyme R-HPCDH. R152 and R196 bind the sulfonate of 2-oxopropyl-CoM (2-KPC); Xanthobacter autotrophicus [Clark 2019]
- evolution (the enzyme belongs to the short-chain dehydrogenases/reductase (SDR) superfamily of enzymes. The C-terminal domains of SDR enzymes are responsible for imparting substrate specificity); Xanthobacter autotrophicus [Clark 2019]
- malfunction (substitution of R152 or R196 for alanine inhibits ethanesulfonate binding to the extent that its addition does not increase the EE of (S)-2-butanol produced by these mutants); Xanthobacter autotrophicus [Clark 2019]
- metabolism ((R)- and (S)-hydroxypropyl-coenzyme M dehydrogenase (R- and S-HPCDH), are part of a bacterial pathway of short-chain alkene and epoxide metabolism. R- and S-HPCDH act on different substrate enantiomers in a common pathway); Xanthobacter autotrophicus [Clark 2019]
- metabolism (the bacterium produces R- and S-HPCDH, EC 1.1.1.268 and EC 1.1.1.269, simultaneously to facilitate transformation of R- and S-enantiomers of epoxy-propane to a common achiral product 2-ketopropyl-CoM); Xanthobacter autotrophicus [Bakelar 2013]

Source tissue:
- cell culture; Xanthobacter sp. [Allen 1999]
- cell culture (metabolism of propylene depends on the presence of a linear megaplasmid, that encodes enzymes of alkene oxidation, epoxide carboxylation and CoM biosynthesis); Xanthobacter sp. [Krum 2001]

Variants:
- comparison of steady-state kinetics and 2-butanol production arte and stereochemistry of wild-type and mutant enzymes, overview; Xanthobacter autotrophicus [Clark 2019]
- K159A (inactive enzyme); Xanthobacter sp. [Clark 2002]
- R152A (site-directed mutagenesis, the mutant shows altered substrate specificity and interaction with additives compared to wild-type enzyme); Xanthobacter autotrophicus [Clark 2019]
- R152A (the ratio of turnover number to Km-value for 2-(2-ketopropylthio)ethanesulfonate is 5192fold lower than the ratio for the wild-type enzyme. The ratio of turnover number to Km-value for 2-butanone is 1.3fold higher than the ratio for the wild-type enzyme); Xanthobacter autotrophicus [Clark 2004]
- R179A (no detectable activity with 2-(2-ketopropylthio)ethanesulfonate and 2-butanone); Xanthobacter autotrophicus [Clark 2004]
- R196A (site-directed mutagenesis, the mutant shows altered substrate specificity and interaction with additives compared to wild-type enzyme); Xanthobacter autotrophicus [Clark 2019]
- R196A (the ratio of turnover number to Km-value for 2-(2-ketopropylthio)ethanesulfonate is 1000fold lower than the ratio for the wild-type enzyme. The ratio of turnover number to Km-value for 2-butanone is 2.7fold higher than the ratio for the wild-type enzyme); Xanthobacter autotrophicus [Clark 2004]
- R203A (site-directed mutagenesis, the mutant shows altered substrate specificity and interaction with additives compared to wild-type enzyme); Xanthobacter autotrophicus [Clark 2019]
- R203A (the ratio of turnover number to Km-value for 2-(2-ketopropylthio)ethanesulfonate is 4.3fold lower than the ratio for the wild-type enzyme. The ratio of turnover number to Km-value for 2-butanone is 1.6fold lower than the ratio for the wild-type enzyme); Xanthobacter autotrophicus [Clark 2004]
- R209A (site-directed mutagenesis, the mutant shows altered substrate specificity and interaction with additives compared to wild-type enzyme); Xanthobacter autotrophicus [Clark 2019]
- R209A (the ratio of turnover number to Km-value for 2-(2-ketopropylthio)ethanesulfonate is 2.7fold lower than the ratio for the wild-type enzyme. The ratio of turnover number to Km-value for 2-butanone is 1.4fold lower than the ratio for the wild-type enzyme); Xanthobacter autotrophicus [Clark 2004]
- S142A (greatly reduced activity); Xanthobacter sp. [Clark 2002]
- S142C (inactive enzyme); Xanthobacter sp. [Clark 2002]
- Y155E (inactive enzyme); Xanthobacter sp. [Clark 2002]
- Y155F (inactive enzyme); Xanthobacter sp. [Clark 2002]

Subunits:
- dimer; Xanthobacter sp. [Clark 2002]
- tetramer (the tetramer is stabilized by the interaction of the terminal carboxylates of each subunit with divalent metal ions); Xanthobacter autotrophicus [Krishnakumar 2006]

Molecular weight:
- 63900 Da (gel filtration); Xanthobacter sp. [Clark 2002]

Crystal structure:
- purified recombinant enzyme, X-ray diffraction structure determination and analysis; Xanthobacter autotrophicus [Clark 2019]
- the enzyme is cocrystallized in the presence of (S)-hydroxypropyl-coenzyme M, structure refined to 1.8 A resolution; Xanthobacter autotrophicus [Krishnakumar 2006]

Cloning:
- expression in Escherichia coli; Xanthobacter sp., Xanthobacter autotrophicus [Clark 2002, Sliwa 2010]

Purification:
- recombinant enzyme; Xanthobacter autotrophicus [Sliwa 2010]
- to homogeneity, recombinant enzyme; Xanthobacter sp. [Clark 2002]

Names used:
- (R)-hydroxypropyl-coenzyme M dehydrogenase; Xanthobacter autotrophicus [Krishnakumar 2006, Bakelar 2013, Clark 2019]
- (R)-hydroxypropylthioethanesulfonate dehydrogenase; Xanthobacter autotrophicus [Krishnakumar 2006]
- R-HPCDH; Xanthobacter autotrophicus [Clark 2004, Krishnakumar 2006, Bakelar 2013, Clark 2019]
- xecD; Xanthobacter autotrophicus [Sliwa 2010, Clark 2019]

References:
[Allen 1999] Allen, J.R.; Clark, D.D.; Krum, J.G.; Ensign, S.A. A role for coenzyme M (2-mercaptoethanesulfonic acid) in a bacterial pathway of aliphatic epoxide carboxylation (1999), Proc. Natl. Acad. Sci. USA, 96, 8432-8437.
[Clark 2002] Clark, D.D.; Ensign, S.A. Characterization of the 2-[(R)-2-hydroxypropylthio]ethanesulfonate dehydrogenase from Xanthobacter Strain Py2: Product inhibition, pH dependence of kinetic parameters, site-directed mutagenesis, rapid equilibrium inhibition, and chemical modification (2002), Biochemistry, 41, 2727-2740.
[Krum 2001] Krum, J.G.; Ensign, S.A. Evidence that a linear megaplasmid encodes enzymes of aliphatic alkene and epoxide metabolism and coenzyme M (2-mercaptoethanesulfonate) biosynthesis in Xanthobacter strain Py2 (2001), J. Bacteriol., 183, 2172-2177.
[Clark 2004] Clark, D.D.; Boyd, J.M.; Ensign, S.A. The stereoselectivity and catalytic properties of Xanthobacter autotrophicus 2-[(R)-2-hydroxypropylthio]ethanesulfonate dehydrogenase are controlled by interactions between C-terminal arginine residues and the sulfonate of coenzyme M (2004), Biochemistry, 43, 6763-6771.
[Krishnakumar 2006] Krishnakumar, A.M.; Nocek, B.P.; Clark, D.D.; Ensign, S.A.; Peters, J.W. Structural basis for stereoselectivity in the (R)- and (S)-hydroxypropylthioethanesulfonate dehydrogenases (2006), Biochemistry, 45, 8831-8840.
[Sliwa 2010] Sliwa, D.A.; Krishnakumar, A.M.; Peters, J.W.; Ensign, S.A. Molecular basis for enantioselectivity in the (R)- and (S)-hydroxypropylthioethanesulfonate dehydrogenases, a unique pair of stereoselective short-chain dehydrogenases/reductases involved in aliphatic epoxide carboxylation (2010), Biochemistry, 49, 3487-3498.
[Boyd 2010] Boyd, J.M.; Clark, D.D.; Kofoed, M.A.; Ensign, S.A. Mechanism of inhibition of aliphatic epoxide carboxylation by the coenzyme M analog 2-bromoethanesulfonate (2010), J. Biol. Chem., 285, 25232-25242.
[Bakelar 2013] Bakelar, J.W.; Sliwa, D.A.; Johnson, S.J. Crystal structures of S-HPCDH reveal determinants of stereospecificity for R- and S-hydroxypropyl-coenzyme M dehydrogenases (2013), Arch. Biochem. Biophys., 533, 62-68.
[Clark 2019] Clark, D.D. Characterization of the recombinant (R)- and (S)-hydroxypropyl-coenzyme M dehydrogenases A case study to augment the teaching of enzyme kinetics and stereoselectivity (2019), Biochem. Mol. Biol. Educ., 47, 124-132 .